A KEGG ortholog group

## Pathways
  Endocytosis (map04144)

This ortholog is ESCRT-I complex subunit MVB12.
KEGG ortholog K12187
Symbol: MVB12

## Genes in model organisms
  Saccharomyces cerevisiae (budding yeast): MVB12
